OAS (2', 5' oligoadenylate synthase family)
Signalling relations curated in SPIKE. Organism: Homo sapiens.
induced by interferons and catalyzes the 2', 5' oligomers of adenosine in order to bind and activate RNase L. This enzyme family plays a significant role in the inhibition of cellular protein synthesis and viral infection resistance. 

Family with members: OAS2, OASL, OAS3, OAS1
Upstream: ISGF3 activates (+) OAS by transcription regulation [Mashimo 2003, PMID 14559211] [Bottrel 1999, PMID 10103191]
Downstream: OAS activates (+) RNASEL. The enzyme OAS is activated by dsRNA to produce 5'-phosphorylated, 2-5-linked oligoadenylates (2-5A) that activate RNaseL which, in turn, triggers RNA breakdown, leading to multiple biological functions [Domingo-Gil 2010, PMID 20038200]